Subunit: NPPA
Organism: Homo sapiens

Complexes listed under this subunit:
NPPA, NPR3 x2 [PDB; PDB:1yk0]
NPPA, NPR1 x2 [PDB; PDB:8tg9, PDB:9bcq]